D-specific alpha-keto acid dehydrogenase
KEGG ortholog K18347
Symbol: vanH
EC: 1.1.1.-

## Pathways
Vancomycin resistance (map01502)
Two-component system (map02020)

## Modules
Vancomycin resistance, D-Ala-D-Lac type (M00651)

## Functional classification
KEGG Orthology (KO) > Brite Hierarchies > Protein families: signaling and cellular processes > Antimicrobial resistance genes
Antimicrobial resistance genes > Gene sets > Vancomycin resistance modules > Vancomycin resistance, D-Ala-D-Lac type

## Cross-references
COG: COG1052

## References
Evers S and Courvalin P. Regulation of VanB-type vancomycin resistance gene expression by the VanS(B)-VanR (B) two-component regulatory system in Enterococcus faecalis V583. J Bacteriol 178:1302-9 (1996) PMID:8631706
Chancey ST et al. Acquired inducible antimicrobial resistance in Gram-positive bacteria. Future Microbiol 7:959-78 (2012) doi:10.2217/fmb.12.63
Hong HJ et al. Characterization of an inducible vancomycin resistance system in Streptomyces coelicolor reveals a novel gene (vanK) required for drug resistance. Mol Microbiol 52:1107-21 (2004) doi:10.1111/j.1365-2958.2004.04032.x
